NiaR regulon
Streptococcus thermophilus CNRZ1066, RegPrecise 3

Biological process: NAD biosynthesis
Effector: Niacin
Regulator family: NiaR
Regulator locus tag: str0891
Regulog: NiaR - Streptococcaceae
Regulator type: Transcription factor
Regulation mode: repressor
Size: 1 genes in 1 operons
Method: comparative genomics reconstruction; positions are relative to the first gene's start codon

Regulated operons:
Operon niaX
  Site: TACTATTGTATTTACAGAAAAA at 28 (score 6.1)
  niaX (str0890): Substrate-specific component NiaX of predicted niacin ECF transporter
